MNXR173875: alpha-humulene,NADPH:oxygen 10-oxidoreductase

Reaction: alpha-humulene + H(+) + O2 + NADPH = 10-hydroxy-alpha-humulene + NADP(+) + H2O
Mass and charge balanced.
EC numbers: 1.14.13.150 (Transferred entry: 1.14.14.113)

The same reaction in each source database:
- ModelSEED rxn16774 (alpha-humulene,NADPH:oxygen 10-oxidoreductase; CYP71BA1; R09934; alpha-humulene 10-hydroxylase): NADPH + O2 + H+ + Humulene = H2O + NADP + 10-Hydroxy-alpha-humulene
